Organism: Homo sapiens

Regulation collected from pathway and interaction resources:
E2F4 (Transcription factor E2F4) regulates transcription of [this gene product] [HTRIdb; PMID 17531812]
Binding partners, no direction known: BANF1 [HINT, HuRI; PMID 33961781]

Intercellular roles and location: intracellular

Target: BANF2
Identifier: Q9H503
Protein name: Barrier-to-autointegration factor-like protein